# Flagellar regulator flk (flk, b2321, UniProt P15286)

Organism: Escherichia coli K-12 MG1655
General function: regulation of gene expression
Specific function: Acts as a regulator of flagellar gene expression by modulating the protein level of the anti sigma factor FlgM upon sensing ring completion or hook elongation. Flk could inhibit FlgM secretion by acting as a braking system for the flagellar-associated type III secretion (T3S) system. Plays a role in hindering to flip the flagellar T3S specificity switch from the rod and hook-type substrates to filament-type substrates prior to hook-basal body (HBB) completion possibly by preventing interaction of FliK with FlhB (By similarity).

## Gene Ontology
Function: integral component of membrane; plasma membrane; regulation of gene expression